Reactions with no subsystem in Escherichia coli (part 1 of 6)
Subsystem of Escherichia coli str. B substr. BL21(DE3) (BioModels MODEL2408040002), a genome-scale metabolic model of Escherichia coli. It holds 865 reactions and 504 genes.

1. Glycolate oxidase
   Glycolate + Ubiquinone-8 -> Glyoxylate + Ubiquinol-8  (cytosol)
   Genes: glcE and glcD and glcF

2. Inorganic diphosphatase, EC 3.6.1.1
   H2O + Diphosphate -> H+ + 2 Phosphate  (cytosol)
   Genes: ppx or umpG or ppa

3. Phosphopentomutase, EC 5.4.2.-, 5.4.2.2, 5.4.2.7
   Alpha-D-Ribose 1-phosphate <-> Alpha-D-Ribose 5-phosphate  (cytosol)
   Genes: deoB

4. Transketolase, EC 2.2.1.1
   Alpha-D-Ribose 5-phosphate + D-Xylulose 5-phosphate <-> Glyceraldehyde 3-phosphate + Sedoheptulose 7-phosphate  (cytosol)
   Genes: tktA or tktB

5. Fructose 6-phosphate aldolase, EC 4.1.2.-
   D-Fructose 6-phosphate <-> Dihydroxyacetone + Glyceraldehyde 3-phosphate  (cytosol)
   Genes: fsaA or fsaB

6. Dihydroxyacetone phosphotransferase, EC 2.7.1.121
   Dihydroxyacetone + Phosphoenolpyruvate -> Dihydroxyacetone phosphate + Pyruvate  (cytosol)
   Genes: ptsH and dhaM and dhaK and ptsI and dhaL

7. Alkaline phosphatase, EC 3.1.3.-, 3.1.3.1, 3.1.3.2
   Dihydroxyacetone phosphate + H2O -> Dihydroxyacetone + Phosphate  (cytosol)
   Genes: yqaB

8. Pyruvate oxidase
   H2O + Pyruvate + Ubiquinone-8 -> Acetate + CO2 + Ubiquinol-8  (cytosol)
   Genes: poxB

9. Acetyl-CoA:oxalate CoA-transferase
   Acetyl-CoA + Oxalate <-> Acetate + Oxalyl-CoA  (cytosol)
   Genes: yfdE

10. Formyl-CoA Transferase, EC 2.8.3.16
   Formyl-CoA(4-) + Oxalate <-> Formate + Oxalyl-CoA  (cytosol)
   Genes: frc

11. GAR transformylase-T, EC 2.1.2.-
   ATP + Formate + N1-(5-Phospho-D-ribosyl)glycinamide -> ADP + N2-Formyl-N1-(5-phospho-D-ribosyl)glycinamide + H+ + Phosphate  (cytosol)
   Genes: purT

12. Phosphoribosylformylglycinamidine synthase, EC 6.3.5.3
   ATP + N2-Formyl-N1-(5-phospho-D-ribosyl)glycinamide + L-Glutamine + H2O -> ADP + 2-(Formamido)-N1-(5-phospho-D-ribosyl)acetamidine + L-Glutamate + H+ + Phosphate  (cytosol)
   Genes: purL

13. Phosphoribosylaminoimidazole synthase, EC 6.3.3.1
   ATP + 2-(Formamido)-N1-(5-phospho-D-ribosyl)acetamidine -> ADP + 5-amino-1-(5-phospho-D-ribosyl)imidazole + 2 H+ + Phosphate  (cytosol)
   Genes: purM

14. Phosphoribosylaminoimidazole carboxylase, EC 6.3.4.18
   5-amino-1-(5-phospho-D-ribosyl)imidazole + ATP + Bicarbonate -> 5-phosphoribosyl-5-carboxyaminoimidazole + ADP + H+ + Phosphate  (cytosol)
   Genes: purK

15. 4-amino-2-methyl-5-phosphomethylpyrimidine synthetase
   5-amino-1-(5-phospho-D-ribosyl)imidazole + H2O + NAD+ -> 4-Amino-2-methyl-5-phosphomethylpyrimidine + 2 Formate + 3 H+ + NADH  (cytosol)
   Genes: thiC

16. Formate-hydrogen lyase
   Formate + H+ -> CO2 + Hydrogen  (cytosol)
   Genes: (fdhF and (hycG and hycF and hycE and hycD and hycC and hycB)) or (fdhF and (ECD_02381 and ECD_02379 and ECD_02377 and ECD_02374 and ECD_02378 and ECD_02382 and ECD_02380 and ECD_02376 and ECD_02373)) Closed in the default model.

17. DTDP-4-amino-4,6-dideoxy-D-glucose transaminase, EC 2.6.1.59
   DTDP-4-dehydro-6-deoxy-D-glucose + L-Glutamate -> 2-Oxoglutarate + DTDP-4-amino-4,6-dideoxy-D-galactose  (cytosol)
   Genes: wecE

18. 2-Oxogluterate dehydrogenase, EC 1.2.1.52, 1.2.4.2, 1.8.1.4, 2.3.1.61
   2-Oxoglutarate + CoA + NAD+ -> CO2 + NADH + Succinyl-CoA  (cytosol)
   Genes: lpd and sucB and sucA

19. Methylmalonyl-CoA mutase
   Succinyl-CoA -> (S)-Methylmalonyl-CoA  (cytosol)
   Genes: scpA

20. (S)-alpha-hydroxyglutarate dehydrogenase, EC 1.1.1.399
   (S)-2-Hydroxyglutarate + NAD+ <-> 2-Oxoglutarate + H+ + NADH  (cytosol)
   Genes: serA

21. (R)-alpha-hydroxyglutarate dehydrogenase
   NAD+ + (R)-2-Hydroxyglutarate <-> 2-Oxoglutarate + H+ + NADH  (cytosol)
   Genes: serA

22. dTDP-4-amino-4,6-dideoxy-D-glucose transaminase
   DTDP-4-dehydro-6-deoxy-D-glucose + L-Glutamate <-> 2-Oxoglutarate + dTDP-viosamine  (cytosol)
   Genes: ECD_01942

23. dTDP-4-amino-4,6-dideoxy-D-glucose acetyltransferase
   Acetyl-CoA + dTDP-viosamine -> CoA + dTDP-N-acetylviosamine + H+  (cytosol)
   Genes: ECD_01941

24. Glucosyltransferase (LPS O7 antigen biosynthesis)
   dTDP-N-acetylviosamine + DTDP-L-rhamnose + GDP-D-mannose + β-D-galactosyl-(1??)-N-acetyl-α-D-glucosaminyl-diphospho-ditrans,octacis-undecaprenol -> 2 DTDP + GDP + 3 H+ + (O7 antigen)-undecaprenyl diphosphate  (cytosol)
   Genes: ECD_01937 and ECD_01939 and ECD_01940

25. RE2954
   DTDP + H+ + Phosphoenolpyruvate -> DTTP + Pyruvate  (cytosol)
   Genes: pykA

26. Nucleoside triphosphate pyrophosphorylase (dttp), EC 3.6.1.19, 3.6.1.9
   DTTP + H2O -> DTMP + H+ + Diphosphate  (cytosol)
   Genes: nudI or mazG or yhdE

27. Dihydrodipicolinate synthase
   L-Aspartate 4-semialdehyde + Pyruvate -> 2,3-Dihydrodipicolinate + 2 H2O + H+  (cytosol)
   Genes: dapA

28. Dihydrodipicolinate reductase (NADPH), EC 1.3.1.26
   2,3-Dihydrodipicolinate + H+ + NADPH -> NADP+ + 2,3,4,5-Tetrahydrodipicolinate  (cytosol)
   Genes: dapB

29. Pyruvate dehydrogenase, EC 1.2.1.-, 1.2.1.51, 1.2.4.1, 1.8.1.4, 2.3.1.12
   CoA + NAD+ + Pyruvate -> Acetyl-CoA + CO2 + NADH  (cytosol)
   Genes: lpd and aceF and aceE

30. Acetyl-CoA:butyrate-CoA transferase, EC 2.8.3.8
   Acetyl-CoA + Butyrate (n-C4:0) -> Acetate + Butanoyl-CoA  (cytosol)
   Genes: atoA and atoD

31. Spermidine acetyltransferase, EC 2.3.1.57
   Acetyl-CoA + Spermidine -> N1-Acetylspermidine + CoA + H+  (cytosol)
   Genes: speG

32. Spermidine acetyltransferase (N8), EC 2.3.1.57, 2.6.1.29
   Acetyl-CoA + Spermidine -> CoA + H+ + N8-Acetylspermidine  (cytosol)
   Genes: speG

33. DTDP-4-amino-4,6-dideoxy-D-glucose acetyltransferase, EC 2.3.1.210
   Acetyl-CoA + DTDP-4-amino-4,6-dideoxy-D-galactose -> CoA + DTDP-4-acetamido-4,6-dideoxy-D-galactose + H+  (cytosol)
   Genes: rffC

34. DTDP-N-4-acetamido-4,6-dideoxy-D-galactose transferase, EC 2.4.1.325
   DTDP-4-acetamido-4,6-dideoxy-D-galactose + Undecaprenyl-diphospho-N-acetylglucosamine-N-acetylmannosaminuronate -> DTDP + H+ + Undecaprenyl-diphospho N-acetylglucosamine-N-acetylmannosaminuronate-N-acetamido-4,6-dideoxy-D-galactose  (cytosol)
   Genes: wecF

35. Glucosamine-1-phosphate N-acetyltransferase, EC 2.3.1.157, 2.3.1.4
   Acetyl-CoA + D-Glucosamine 1-phosphate -> N-Acetyl-D-glucosamine 1-phosphate + CoA + H+  (cytosol)
   Genes: glmU

36. UDP-N-acetylglucosamine diphosphorylase, EC 2.7.7.23
   N-Acetyl-D-glucosamine 1-phosphate + H+ + UTP -> Diphosphate + UDP-N-acetyl-D-glucosamine  (cytosol)
   Genes: glmU

37. UDP-N-acetylglucosamine:undecaprenylphosphate N-acetylglucosamine -1-phosphate transferase
   UDP-N-acetyl-D-glucosamine + Undecaprenyl phosphate -> UMP + Undecaprenyl diphospho N-acetyl-glucosamine  (cytosol)
   Genes: wecA

38. Undecaprenyl-phosphate glucose phosphotransferase
   Undecaprenyl phosphate + UDPglucose <-> Undecaprenol-diphosphate-glucose + UMP  (cytosol)
   Genes: wcaJ

39. UDP-N-acetyl-D-mannosaminuronic acid transferase, EC 2.4.1.180
   UDP-N-acetyl-D-mannosaminouronate + Undecaprenyl diphospho N-acetyl-glucosamine -> H+ + UDP + Undecaprenyl-diphospho-N-acetylglucosamine-N-acetylmannosaminuronate  (cytosol)
   Genes: rffM

40. UDP-Gal:α-D-GlcNAc-diphosphoundecaprenol β-1,3-galactosyltransferase
   UDPglucose + Undecaprenyl diphospho N-acetyl-glucosamine -> H+ + UDP + β-D-galactosyl-(1??)-N-acetyl-α-D-glucosaminyl-diphospho-ditrans,octacis-undecaprenol  (cytosol)
   Genes: ECD_01936

41. UDP-N-acetylglucosamine-N-acetylmuramyl-(pentapeptide)pyrophosphoryl-undecaprenol N-acetylglucosamine transferase, EC 2.4.1.227
   UDP-N-acetyl-D-glucosamine + Undecaprenyl-diphospho-N-acetylmuramoyl-L-alanyl-D-glutamyl-meso-2,6-diaminopimeloyl-D-alanyl-D-alanine -> H+ + Undecaprenyl-diphospho-N-acetylmuramoyl-(N-acetylglucosamine)-L-ala-D-glu-meso-2,6-diaminopimeloyl-D-ala-D-ala + UDP  (cytosol)
   Genes: murG

42. Poly-?-1,6-N-acetyl-D-glucosamine synthase
   Poly-?-1,6-N-acetyl-D-glucosamine + UDP <-> UDP-N-acetyl-D-glucosamine  (cytosol)
   Genes: pgaD and pgaC

43. Acetyl-CoA C-acyltransferase (hexanoyl-CoA) (r), EC 2.3.1.9
   Acetyl-CoA + Hexanoyl-CoA (n-C6:0CoA) <-> 3-Oxooctanoyl-CoA + CoA  (cytosol)
   Genes: fadI or fadA

44. Acetyl-CoA C-acyltransferase (decanoyl-CoA) (r), EC 2.3.1.9
   Acetyl-CoA + Decanoyl-CoA (n-C10:0CoA) <-> 3-Oxododecanoyl-CoA + CoA  (cytosol)
   Genes: fadA or fadI

45. Maltose O-acetyltransferase, EC 2.3.1.79
   Acetyl-CoA + Maltose <-> Acetyl-maltose + CoA  (cytosol)
   Genes: maa

46. Acetyl-CoA:anthranilate acetyltransferase
   Acetyl-CoA + Anthranilate -> N-Acetylanthranilate + CoA  (cytosol)
   Genes: nhoA

47. D-glucose O-acetyltransferase, EC 2.3.1.79
   Acetyl-CoA + D-Glucose <-> 6-Acetyl-D-glucose + CoA  (cytosol)
   Genes: maa

48. Acetyl-CoA:hexanoate-CoA transferase, EC 2.8.3.8
   Acetyl-CoA + Hexanoate (n-C6:0) -> Acetate + Hexanoyl-CoA (n-C6:0CoA)  (cytosol)
   Genes: atoA and atoD

49. Fatty-acid-CoA thioesterase (hexanoate)
   H2O + Hexanoyl-CoA (n-C6:0CoA) -> CoA + H+ + Hexanoate (n-C6:0)  (cytosol)
   Genes: tesB

50. Acyl-CoA dehydrogenase (hexanoyl-CoA), EC 1.3.99.3
   FAD + Hexanoyl-CoA (n-C6:0CoA) <-> FADH2 + Trans-Hex-2-enoyl-CoA  (cytosol)
   Genes: fadE

51. Pyruvate synthase
   CoA + 2 Flavodoxin semi oxidized + Pyruvate <-> Acetyl-CoA + CO2 + 2 Flavodoxin reduced + H+  (cytosol)
   Genes: (ydbK and fldA) or (ydbK and fldB)

52. Acetyl-CoA acyltransferase (hexadecanoyl-CoA), (r)
   3-Oxooctadecanoyl-CoA + CoA <-> Acetyl-CoA + Palmitoyl-CoA (n-C16:0CoA)  (cytosol)
   Genes: fadI or fadA

53. L-amino acid N-acyltransferase
   Acetyl-CoA + L-Methionine <-> N-Acetylmethionine + CoA + H+  (cytosol)
   Genes: mnaT

54. Aminoalkylphosphonate N-acetyltransferase
   Acetyl-CoA + Aminomethylphosphonate -> 2-N-acetamidomethylphosphonate + CoA  (cytosol)
   Genes: phnO

55. 2C-methyl-D-erythritol 2,4 cyclodiphosphate dehydratase
   2-C-methyl-D-erythritol 2,4-cyclodiphosphate + 2 Flavodoxin reduced + H+ -> 2 Flavodoxin semi oxidized + 1-hydroxy-2-methyl-2-(E)-butenyl 4-diphosphate + H2O  (cytosol)
   Genes: (ispG and fldB) or (ispG and fldA)

56. Flavodoxin reductase (NADPH)
   2 Flavodoxin semi oxidized + NADPH -> 2 Flavodoxin reduced + H+ + NADP+  (cytosol)
   Genes: (fpr and fldB) or (fpr and fldA)

57. Ribonucleoside-triphosphate reductase (ATP) (flavodoxin)
   ATP + 2 Flavodoxin reduced + 2 H+ -> DATP + 2 Flavodoxin semi oxidized + H2O  (cytosol)
   Genes: (fldA and nrdD) or (nrdD and fpr and fldA and nrdG) or (nrdD and fpr and fldB and nrdG) or (fldB and nrdD)

58. DATP amine hydrolysis (spontaneous)
   DATP + H2O + H+ -> DITP(4-) + Ammonium  (cytosol)
   Genes: none (spontaneous)

59. Nucleoside-triphosphatase (dITP)
   DITP(4-) + H2O -> DIDP; 2'-deoxyinosine-5'-diphosphate(3-) + H+ + Phosphate  (cytosol)
   Genes: yjjX

60. Nucleoside triphosphate pyrophosphorylase (datp), EC 3.6.1.19, 3.6.1.9
   DATP + H2O -> DAMP + H+ + Diphosphate  (cytosol)
   Genes: nudB or mazG

61. Ribonucleoside-triphosphate reductase (GTP) (flavodoxin)
   2 Flavodoxin reduced + GTP + 2 H+ -> DGTP + 2 Flavodoxin semi oxidized + H2O  (cytosol)
   Genes: (nrdD and fpr and fldA and nrdG) or (nrdD and fpr and fldB and nrdG) or (fldB and nrdD) or (fldA and nrdD)

62. Ribonucleoside-triphosphate reductase (CTP) (flavodoxin)
   CTP + 2 Flavodoxin reduced + 2 H+ -> DCTP + 2 Flavodoxin semi oxidized + H2O  (cytosol)
   Genes: (fldB and nrdD) or (nrdD and fpr and fldA and nrdG) or (nrdD and fpr and fldB and nrdG) or (fldA and nrdD)

63. Ribonucleoside-triphosphate reductase (UTP) (flavodoxin)
   2 Flavodoxin reduced + 2 H+ + UTP -> DUTP + 2 Flavodoxin semi oxidized + H2O  (cytosol)
   Genes: (fldA and nrdD) or (nrdD and fpr and fldA and nrdG) or (nrdD and fpr and fldB and nrdG) or (fldB and nrdD)

64. 1-hydroxy-2-methyl-2-(E)-butenyl 4-diphosphate reductase (dmpp), EC 1.17.1.2
   1-hydroxy-2-methyl-2-(E)-butenyl 4-diphosphate + H+ + NADH -> Dimethylallyl diphosphate + H2O + NAD+  (cytosol)
   Genes: ispH

65. 1-hydroxy-2-methyl-2-(E)-butenyl 4-diphosphate reductase (ipdp), EC 1.17.1.2
   1-hydroxy-2-methyl-2-(E)-butenyl 4-diphosphate + H+ + NADH -> H2O + Isopentenyl diphosphate + NAD+  (cytosol)
   Genes: ispH

66. Undecaprenyl diphosphate synthase, EC 2.5.1.-, 2.5.1.31
   Farnesyl diphosphate + 8 Isopentenyl diphosphate -> 8 Diphosphate + Undecaprenyl diphosphate  (cytosol)
   Genes: ispU

67. Undecaprenyl-diphosphatase
   H2O + Undecaprenyl diphosphate -> H+ + Phosphate + Undecaprenyl phosphate  (cytosol)
   Genes: pgpB or ybjG or bacA

68. Phospho-N-acetylmuramoyl-pentapeptide-transferase (meso-2,6-diaminopimelate), EC 2.7.8.13
   Undecaprenyl phosphate + UDP-N-acetylmuramoyl-L-alanyl-D-glutamyl-meso-2,6-diaminopimeloyl-D-alanyl-D-alanine -> Undecaprenyl-diphospho-N-acetylmuramoyl-L-alanyl-D-glutamyl-meso-2,6-diaminopimeloyl-D-alanyl-D-alanine + UMP  (cytosol)
   Genes: mraY

69. Undecaprenyl phosphate-L-Ara4FN transferase
   Undecaprenyl phosphate + Uridine 5''-diphospho-{beta}-4-deoxy-4-formamido-L-arabinose -> Undecaprenyl phosphate-4-amino-4-formyl-L-arabinose + UDP  (cytosol)
   Genes: arnC

70. Undecaprenyl phosphate-L-Ara4FN formylase
   H2O + Undecaprenyl phosphate-4-amino-4-formyl-L-arabinose -> Formate + Undecaprenyl phosphate-4-amino-4-deoxy-L-arabinose  (cytosol)
   Genes: arnD

71. 2-keto-3-deoxy-L-rhamnonate aldolase
   2-dehydro-3-deoxy-L-rhamnonate <-> L-Lactaldehyde + Pyruvate  (cytosol)
   Genes: yfaU

72. Lacaldehyde reductase (S-propane-1,2-diol forming), EC 1.1.1.77
   H+ + L-Lactaldehyde + NADH <-> (S)-Propane-1,2-diol + NAD+  (cytosol)
   Genes: fucO

73. Lacaldehyde reductase (S-propane-1,2-diol forming)
   H+ + L-Lactaldehyde + NADPH -> (S)-Propane-1,2-diol + NADP+  (cytosol)
   Genes: yahK

74. 2,4-dihydroxyhept-2-ene-1,7-dioic acid aldolase
   2,4-Dihydroxyhept-2-enedioate <-> Pyruvate + Succinic semialdehyde  (cytosol)
   Genes: ECD_04225

75. Gamma glutamyl putrescine synthase, EC 6.3.1.11
   ATP + L-Glutamate + Putrescine -> ADP + Gamma-glutamyl-putrescine + H+ + Phosphate  (cytosol)
   Genes: puuA

76. Gamma glutamyl putrescine oxidase
   Gamma-glutamyl-putrescine + H2O + O2 -> Gamma-glutamyl-gamma-butyraldehyde + Hydrogen peroxide + Ammonium  (cytosol)
   Genes: puuB

77. P-aminobenzoyl-glutamate hydrolase
   4-aminobenzoyl-glutamate + H2O <-> 4-Aminobenzoate + L-Glutamate  (cytosol)
   Genes: abgB and abgA

78. Glyceraldehyde-3-phosphate phosphatase
   Glyceraldehyde 3-phosphate + H2O -> D-Glyceraldehyde + Phosphate  (cytosol)
   Genes: hxpB

79. Phosphofructokinase (s7p), EC 2.7.1.-, 2.7.1.11
   ATP + Sedoheptulose 7-phosphate -> ADP + H+ + Sedoheptulose 1,7-bisphosphate  (cytosol)
   Genes: pfkA

80. Phosphoribosylpyrophosphate synthetase, EC 2.7.6.1
   ATP + Alpha-D-Ribose 5-phosphate <-> AMP + H+ + 5-Phospho-alpha-D-ribose 1-diphosphate  (cytosol)
   Genes: prs

81. YUMP synthetase
   Alpha-D-Ribose 5-phosphate + Uracil <-> H2O + Pseudouridine 5 phosphate  (cytosol)
   Genes: psuG

82. Ribose-5-phosphate isomerase, EC 5.3.1.6
   Alpha-D-Ribose 5-phosphate <-> D-Ribulose 5-phosphate  (cytosol)
   Genes: rpiA or rpiB

83. Arabinose-5-phosphate isomerase, EC 5.3.1.13
   D-Ribulose 5-phosphate <-> D-Arabinose 5-phosphate  (cytosol)
   Genes: kdsD or gutQ

84. Ribulose-5-Phosphate Phosphatase
   H2O + D-Ribulose 5-phosphate -> Phosphate + D-Ribulose  (cytosol)
   Genes: hxpA

85. L-fucose isomerase, EC 5.3.1.3
   D Arabinose <-> D-Ribulose  (cytosol)
   Genes: fucI

86. RBK Dr
   ATP + D-Ribulose -> ADP + H+ + D-Ribulose 5-phosphate  (cytosol)
   Genes: ECD_02649

87. Ribulose 5-phosphate reductase
   NADPH + D-Ribulose 5-phosphate -> NADP+ + D-ribitol 5-phosphate  (cytosol)
   Genes: ECD_02822 or ECD_02825

88. CDP-ribitol pyrophosphorylase
   CTP + D-ribitol 5-phosphate -> CDPribitol + Diphosphate  (cytosol)
   Genes: ECD_02822 or ECD_02825

89. CDP-glycerol glycerophosphotransferase
   CDPribitol + D-Ribose -> CMP + imperfect capsular polysaccharide  (cytosol)
   Genes: ECD_02826

90. Ribose 5-phosphate phosphatase
   H2O + Alpha-D-Ribose 5-phosphate -> Phosphate + D-Ribose  (cytosol)
   Genes: hxpA or yqaB or ybiV or umpH or yidA

91. Ribokinase, EC 2.7.1.15
   ATP + D-Ribose -> ADP + H+ + Alpha-D-Ribose 5-phosphate  (cytosol)
   Genes: rbsK

92. Nucleoside triphosphate tripolyhydrolase
   GTP + H2O -> Guanosine + Inorganic triphosphate  (cytosol)
   Genes: dgt

93. Cobinamide adenyltransferase, EC 2.5.1.17
   ATP + Cobinamide + H+ <-> Adenosyl cobinamide + Inorganic triphosphate  (cytosol)
   Genes: btuR

94. Inorganic triphosphatase, EC 3.6.1.25
   H2O + Inorganic triphosphate -> H+ + Phosphate + Diphosphate  (cytosol)
   Genes: ppx or umpG

95. Glycogen synthase (ADPGlc), EC 2.4.1.21
   ADPglucose -> ADP + Glycogen + H+  (cytosol)
   Genes: glgA

96. Glycogen phosphorylase
   Glycogen + Phosphate -> D-Glucose 1-phosphate  (cytosol)
   Genes: glgP or malP

97. Glucose-1-phosphatase, EC 3.1.3.10
   D-Glucose 1-phosphate + H2O -> D-Glucose + Phosphate  (cytosol)
   Genes: yihX or hxpA or yidA

98. Xylose isomerase, EC 5.3.1.5
   D-Glucose <-> D-Fructose  (cytosol)
   Genes: xylA

99. Maltodextrin phosphorylase (maltohexaose), EC 2.4.1.1
   Maltohexaose + Phosphate <-> D-Glucose 1-phosphate + Maltopentaose  (cytosol)
   Genes: malP

100. Maltodextrin phosphorylase (maltoheptaose), EC 2.4.1.1
   Maltoheptaose + Phosphate <-> D-Glucose 1-phosphate + Maltohexaose  (cytosol)
   Genes: malP

101. Maltodextrin phosphorylase (maltopentaose), EC 2.4.1.1
   Maltopentaose + Phosphate <-> D-Glucose 1-phosphate + Maltotetraose  (cytosol)
   Genes: malP

102. Maltodextrin glucosidase (maltotetraose)
   H2O + Maltotetraose -> D-Glucose + Maltotriose  (cytosol)
   Genes: malZ

103. Amylomaltase (maltotriose), EC 2.4.1.25
   Maltose + Maltotriose -> D-Glucose + Maltotetraose  (cytosol)
   Genes: malQ

104. Amylomaltase (maltotetraose), EC 2.4.1.25
   Maltose + Maltotetraose -> D-Glucose + Maltopentaose  (cytosol)
   Genes: malQ

105. Maltodextrin glucosidase (maltopentaose), EC 3.2.1.20, 3.2.1.74
   H2O + Maltopentaose -> D-Glucose + Maltotetraose  (cytosol)
   Genes: malZ

106. Amylomaltase (maltopentaose), EC 2.4.1.25
   Maltose + Maltopentaose -> D-Glucose + Maltohexaose  (cytosol)
   Genes: malQ

107. Maltodextrin glucosidase (maltohexaose), EC 3.2.1.20
   H2O + Maltohexaose -> D-Glucose + Maltopentaose  (cytosol)
   Genes: malZ

108. Amylomaltase (maltohexaose), EC 2.4.1.25
   Maltose + Maltohexaose -> D-Glucose + Maltoheptaose  (cytosol)
   Genes: malQ

109. Maltodextrin glucosidase (maltoheptaose), EC 3.2.1.20
   H2O + Maltoheptaose -> D-Glucose + Maltohexaose  (cytosol)
   Genes: malZ

110. Maltodextrin glucosidase (maltotriose), EC 3.2.1.20
   H2O + Maltotriose -> D-Glucose + Maltose  (cytosol)
   Genes: malZ

111. 1,4-alpha-glucan branching enzyme (glycogen -> bglycogen), EC 2.4.1.18
   Glycogen -> Branching glycogen  (cytosol)
   Genes: glgB

112. Glycogen phosphorylase, EC 2.4.1.1
   Branching glycogen + Phosphate -> D-Glucose 1-phosphate  (cytosol)
   Genes: malP or glgP

113. Glycogen debranching enzyme (bglycogen -> glycogen), EC 2.4.1.18
   Branching glycogen -> Glycogen  (cytosol)
   Genes: glgX

114. Malonyl-ACP decarboxylase, EC 2.3.1.-, 4.1.1.87
   H+ + Malonyl-[acyl-carrier protein] -> Acetyl-ACP + CO2  (cytosol)
   Genes: fabB

115. Dihydoorotic acid dehydrogenase (quinone8)
   (S)-Dihydroorotate + Ubiquinone-8 -> Orotate + Ubiquinol-8  (cytosol)
   Genes: pyrD

116. Ketol-acid reductoisomerase (2,3-dihydroxy-3-methylbutanoate), EC 1.1.1.383, 1.1.1.86
   (R)-2,3-Dihydroxy-3-methylbutanoate + NADP+ <-> (S)-2-Acetolactate + H+ + NADPH  (cytosol)
   Genes: ilvC

117. Ketol-acid reductoisomerase (2-Acetolactate), EC 1.1.1.86
   (S)-2-Aceto-2-hydroxybutanoate + H+ + NADPH <-> (R)-2,3-Dihydroxy-3-methylpentanoate + NADP+  (cytosol)
   Genes: ilvC

118. CMP nucleosidase, EC 3.2.2.10
   CMP + H2O -> Cytosine + Alpha-D-Ribose 5-phosphate  (cytosol)

119. B-galactosidase, EC 3.2.1.108, 3.2.1.23
   H2O + Lactose -> D-Galactose + D-Glucose  (cytosol)
   Genes: lacZ

120. Uricase, EC 1.7.3.3
   2 H2O + O2 + Urate -> Allantoin + CO2 + Hydrogen peroxide  (cytosol)

121. Allantoinase, EC 3.5.2.5
   Allantoin + H2O -> Allantoate + H+  (cytosol)
   Genes: allB

122. Allantoate amidinohydrolase
   Allantoate + H2O + 2 H+ -> CO2 + Ammonium + S-ureidoglycine  (cytosol)
   Genes: allC

123. Ureidoglycine aminohydrolase
   H2O + S-ureidoglycine -> Ammonium + (-)-Ureidoglycolate  (cytosol)
   Genes: allE

124. 2,5-diketo-D-gluconate reductase (NADPH), EC 1.1.1.-, 1.1.1.215
   2,5-diketo-D-gluconate + H+ + NADPH -> 5-Dehydro-D-gluconate + NADP+  (cytosol)
   Genes: ghrB

125. L-idonate 5-dehydrogenase, EC 1.1.1.264, 1.1.1.366
   5-Dehydro-D-gluconate + H+ + NADH <-> L-Idonate + NAD+  (cytosol)
   Genes: idnD

126. L-indonate 5-dehydrogenase (NADP), EC 1.1.1.264
   5-Dehydro-D-gluconate + H+ + NADPH -> L-Idonate + NADP+  (cytosol)
   Genes: idnD

127. 5-dehydro-D-gluconate reductase, EC 1.1.1.-, 1.1.1.69
   5-Dehydro-D-gluconate + H+ + NADPH -> D-Gluconate + NADP+  (cytosol)
   Genes: idnO

128. 5-keto-D-gluconate 5-reductase
   D-Gluconate + NAD+ <-> 5-Dehydro-D-gluconate + H+ + NADH  (cytosol)
   Genes: idnO

129. Arbutin 6-phosphate glucohydrolase, EC 3.2.1.86
   Arbutin 6-phosphate + H2O -> D-Glucose 6-phosphate + Hydroquinone  (cytosol)
   Genes: bglB or bglA or ascB

130. Glucose-6-phosphate isomerase, EC 5.3.1.9
   D-Glucose 6-phosphate <-> D-Fructose 6-phosphate  (cytosol)
   Genes: pgi

131. Glutamine-fructose-6-phosphate transaminase, EC 2.6.1.16
   D-Fructose 6-phosphate + L-Glutamine -> D-Glucosamine 6-phosphate + L-Glutamate  (cytosol)
   Genes: glmS

132. D-fructose 6-phosphate phosphatase
   D-Fructose 6-phosphate + H2O -> D-Fructose + Phosphate  (cytosol)
   Genes: hxpA or yidA or ybiV or yqaB or yigL

133. Phosphofructokinase, EC 2.7.1.11
   ATP + D-Fructose 6-phosphate -> ADP + D-Fructose 1,6-bisphosphate + H+  (cytosol)
   Genes: pfkA or pfkB

134. Fructose-bisphosphatase, EC 3.1.3.11
   D-Fructose 1,6-bisphosphate + H2O -> D-Fructose 6-phosphate + Phosphate  (cytosol)
   Genes: yggF or fbp or glpX or yidA

135. Alpha,alpha-trehalose-phosphate synthase (UDP-forming), EC 2.4.1.15
   D-Glucose 6-phosphate + UDPglucose -> H+ + Alpha,alpha'-Trehalose 6-phosphate + UDP  (cytosol)
   Genes: otsA

136. Glucose 6-phosphate dehydrogenase, EC 1.1.1.363, 1.1.1.49
   D-Glucose 6-phosphate + NADP+ <-> 6-phospho-D-glucono-1,5-lactone + H+ + NADPH  (cytosol)
   Genes: zwf

137. Fructoselysine phosphate deglycase
   Fructoselysine Phosphate + H2O <-> D-Glucose 6-phosphate + L-Lysine  (cytosol)
   Genes: frlB

138. Glucose-6-phosphate phosphatase, EC 3.1.3.58, 3.1.3.9
   D-Glucose 6-phosphate + H2O -> D-Glucose + Phosphate  (cytosol)
   Genes: yigL or ybiV or hxpA

139. Gp4G hydrolase
   P1,P4-Bis(5'-guanosyl) tetraphosphate + H2O -> 2 GDP + 2 H+  (cytosol)
   Genes: apaH

140. D-glycero-D-manno-heptose 7-phosphate kinase
   ATP + D-Glycero-D-manno-heptose 7-phosphate -> ADP + D-Glycero-D-manno-heptose 1,7-bisphosphate + H+  (cytosol)
   Genes: hldE

141. D-glycero-D-manno-heptose 1,7-bisphosphate phosphatase
   D-Glycero-D-manno-heptose 1,7-bisphosphate + H2O -> D-Glycero-D-manno-heptose 1-phosphate + Phosphate  (cytosol)
   Genes: gmhB

142. FAD reductase, EC 1.5.1.36, 1.5.1.37, 1.5.1.45
   FAD + H+ + NADH -> FADH2 + NAD+  (cytosol)
   Genes: fre

143. 3-deoxy-manno-octulosonate-8-phosphatase, EC 3.1.3.45
   H2O + 3-Deoxy-D-manno-octulosonate 8-phosphate -> 3-Deoxy-D-manno-2-octulosonate + Phosphate  (cytosol)
   Genes: kdsC

144. 3-deoxy-manno-octulosonate cytidylyltransferase, EC 2.7.7.38
   CTP + 3-Deoxy-D-manno-2-octulosonate -> CMP-3-deoxy-D-manno-octulosonate + Diphosphate  (cytosol)
   Genes: kdsB

145. Cyanate aminohydrolase, EC 4.2.1.104
   Cyanate + 3 H+ + Bicarbonate -> 2 CO2 + Ammonium  (cytosol)
   Genes: cynS

146. Fructose-1-phosphate kinase, EC 2.7.1.56
   ATP + D-Fructose 1-phosphate -> ADP + D-Fructose 1,6-bisphosphate + H+  (cytosol)
   Genes: fruK

147. 2,5-diketo-D-gluconate reductase
   2,5-diketo-D-gluconate + H+ + NADPH -> 2-Dehydro-L-gulonate + NADP+  (cytosol)
   Genes: dkgA or dkgB

148. 2-dehydro-L-gulonate reductase (NADPH)
   2-Dehydro-L-gulonate + H+ + NADPH -> L-Idonate + NADP+  (cytosol)
   Genes: ghrB

149. 2-dehydro-L-gulonate reductase (NADH)
   2-Dehydro-L-gulonate + H+ + NADH -> L-Idonate + NAD+  (cytosol)
   Genes: ghrB

150. 2-Dehydro-L-gulonate reductase to gluconate (NADH)
   2-Dehydro-L-gulonate + H+ + NADH -> D-Gluconate + NAD+  (cytosol)
   Genes: ghrB

151. 2-Dehydro-L-gulonate reductase to gluconate (NADPH)
   2-Dehydro-L-gulonate + H+ + NADPH -> D-Gluconate + NADP+  (cytosol)
   Genes: ghrB

152. Acyl-carrier protein synthase, EC 2.7.8.7
   Apoprotein + CoA -> Acyl carrier protein + H+ + Adenosine 3',5'-bisphosphate  (cytosol)
   Genes: acpS or acpT

153. Acyl-[acyl-carrier-protein] synthetase (n-C14:0), EC 6.2.1.20
   Acyl carrier protein + ATP + Tetradecanoate (n-C14:0) -> AMP + Myristoyl-ACP (n-C14:0ACP) + Diphosphate  (cytosol)
   Genes: acpP and aas

154. Endotoxin Synthesis (myristoyl transferase), EC 2.3.1.243
   KDO(2)-lipid IV(A) with laurate + Myristoyl-ACP (n-C14:0ACP) -> Acyl carrier protein + KDO(2)-lipid (A)  (cytosol)
   Genes: lpxM

155. Acyl-[acyl-carrier-protein] synthetase  (n-C14:1), EC 6.2.1.20
   Acyl carrier protein + ATP + Tetradecenoate (n-C14:1) -> AMP + Diphosphate + Cis-tetradec-7-enoyl-[acyl-carrier protein] (n-C14:1)  (cytosol)
   Genes: acpP and aas

156. 3-oxoacyl-[acyl-carrier-protein] synthase (n-C16:1), EC 2.3.1.41
   H+ + Malonyl-[acyl-carrier protein] + Cis-tetradec-7-enoyl-[acyl-carrier protein] (n-C14:1) -> 3-oxo-cis-palm-9-eoyl-[acyl-carrier protein] + Acyl carrier protein + CO2  (cytosol)
   Genes: fabB

157. 3-oxoacyl-[acyl-carrier-protein] reductase (n-C16:1), EC 1.1.1.100
   3-oxo-cis-palm-9-eoyl-[acyl-carrier protein] + H+ + NADPH -> (R)-3-hydroxy-cis-palm-9-eoyl-[acyl-carrier protein] + NADP+  (cytosol)
   Genes: fabG

158. 3-hydroxyacyl-[acyl-carrier-protein] dehydratase (n-C16:1), EC 4.2.1.61
   (R)-3-hydroxy-cis-palm-9-eoyl-[acyl-carrier protein] -> H2O + Trans-3-cis-9-palmitoleoyl-[acyl-carrier protein]  (cytosol)
   Genes: fabA or fabZ

159. Enoyl-[acyl-carrier-protein] reductase (NADH) (n-C16:1), EC 1.3.1.9
   H+ + NADH + Trans-3-cis-9-palmitoleoyl-[acyl-carrier protein] -> Cis-hexadec-9-enoyl-[acyl-carrier protein] (n-C16:1) + NAD+  (cytosol)
   Genes: fabI

160. Endotoxin Synthesis (palmitoleoyl ACP)
   Cis-hexadec-9-enoyl-[acyl-carrier protein] (n-C16:1) + KDO(2)-lipid IV(A) -> Acyl carrier protein + KDO(2)-lipid IV(A) with palmitoleoyl  (cytosol)
   Genes: lpxP

161. Acyl-[acyl-carrier-protein] synthetase  (n-C16:0), EC 6.2.1.20
   Acyl carrier protein + ATP + Hexadecanoate (n-C16:0) -> AMP + Palmitoyl-ACP (n-C16:0ACP) + Diphosphate  (cytosol)
   Genes: acpP and aas

162. Glycerol-3-phosphate acyltransferase (C16:0), EC 2.3.1.15
   Glycerol 3-phosphate + Palmitoyl-ACP (n-C16:0ACP) -> 1-hexadecanoyl-sn-glycerol 3-phosphate + Acyl carrier protein  (cytosol)
   Genes: acpP and plsB

163. 1-hexadecanoyl-sn-glycerol 3-phosphate O-acyltransferase (n-C16:0), EC 2.3.1.51
   1-hexadecanoyl-sn-glycerol 3-phosphate + Palmitoyl-ACP (n-C16:0ACP) -> Acyl carrier protein + 1,2-dihexadecanoyl-sn-glycerol 3-phosphate  (cytosol)
   Genes: plsC

164. Acyl-[acyl-carrier-protein] synthetase  (n-C16:1)
   Acyl carrier protein + ATP + Hexadecenoate (n-C16:1) -> AMP + Cis-hexadec-9-enoyl-[acyl-carrier protein] (n-C16:1) + Diphosphate  (cytosol)
   Genes: aas and acpP

165. 3-oxoacyl-[acyl-carrier-protein] synthase (n-C18:1), EC 2.3.1.179
   H+ + Cis-hexadec-9-enoyl-[acyl-carrier protein] (n-C16:1) + Malonyl-[acyl-carrier protein] -> 3-oxo-cis-vacc-11-enoyl-[acyl-carrier protein] + Acyl carrier protein + CO2  (cytosol)
   Genes: fabF